RTCA-AS1 (Homo sapiens): relations recorded in Comparative Toxicogenomics Database

RTCA-AS1 is affected by S-(1,2-dichlorovinyl)-L-cysteine [PMID 35811015]; silicon dioxide [PMID 34973136].